Candidate Homo sapiens genes, from OCR of the figure and alias matching: NEFH, ALS2, VAPB, FUS, VCP, SETX, OPTN, ATXN2

Caption: Oxidative stress, mitochondrial dysfunction, axonal transport, and glutamate excitotoxicity in amyotrophic lateral sclerosis (ALS). An increase in oxidative stress can result from defects in detoxifying pathways. Such defects include the loss of SOD1 function, aberrant DNA damage repair machinery, or a decrease in expression of antioxidant genes affecting the NRF2-ARE pathway. Oxidative stress can also be increased by the stimulation of ROS production via increased NADPH oxidase activity or from disrupted mitchondrial respiratory chain activity. Mitochondrial activity can be affected by several ALS mutations, such as those leading to the accumulation of protein aggregates, or to decreased mitochondrial biogenesis and transport, or to increased cytosolic Ca2+ (as observed when glutamate receptor activity is stimulated or when the Ca2+-buffering capacity is decreased). Consequently a disruption of the mitochondrial respiratory chain will lead to an increase in ROS production and, thus, to an accumulation of oxidized proteins, lipids, DNA, and RNA. Oxidative damage occurring over time may then stimulate apoptotosis and, thus, cell death. Defective axonal transport affects not only the mitochondria but, also, the transport of other proteins and RNA, with consequences on the axon structure and function being accompanied by neurofilament accumulation. Defective glutamate uptake by astrocytes, and/or a defect in glutamate receptor clearance or in AMPA or GABA receptors, can lead to increased Ca2+ permeability and can impact the post-synaptic hyperexcitability and mitochondrial function. ARE: antioxidant response element, AMPA2: α-amino-3-hydroxy-5-methyl-4-isoxazolepropionic acid receptor 2, ATXN2: ataxin 2, Bcl2: B-cell lymphoma 2, C9orf72: Chromosome 9 open reading frame 72, C21orf2: Chromosome 21 open reading frame 7, CHCHD10: coiled-coil helix coiled-coil helix domain-containing 10, DCTN1: Dynactin 1, EEAT2: Excitatory amino acid transporter, ER: endoplasmic reticulum, FUS: Fused in Sarcoma, GABA: gamma-Aminobutyric acid, GlyR: glycine receptor, GlyT: glycine transporter, KIF5A: Kinesin heavy-chain isoform 5A, MAM: Mitochondria-associated ER membranes, NEFH: heavy-weighted neurofilaments, NEK1: (NIMA)-related kinase 1, NMDA: N-methyl-D-aspartate receptor, NRF2: Nuclear erythroid 2-Related Factor, PFN1: profilin-I, PTPIP51: Protein tyrosine phosphatase-interacting protein 51, SETX: senataxin, SOD: Superoxide dismutase 1, SPG11: Spatacsin, TDP-43: TAR DNA-binding protein 43, VAPB: vesicle-associated membrane protein-associated protein B, VCP: valosin-containing protein, and ROS: reactive oxygen species.
Paper: Molecular and Cellular Mechanisms Affected in ALS. Laura Le Gall, et al. J Pers Med. 2020 Sep;10(3):101. PMC7564998, F1
Pathway figure: Oxidative stress, mitochondrial dysfunction, axonal transport, and glutamate excitotoxicity in amyotrophic lateral sclerosis (ALS)
